Reaction: PMF (MNXM01) [side 1] + beta-D-fructose 6-phosphate (MNXM1107898) [side 1] = PMF (MNXM01) [side 2] + beta-D-fructose 6-phosphate (MNXM1107898) [side 2]
Mass and charge balanced. Transport between compartments.
Compounds:
- PMF (MNXM01; mnx:PMF), H, charge 1, SMILES [H+]
- beta-D-fructose 6-phosphate (MNXM1107898; chebi:57634), C6H11O9P, charge -2, SMILES O=P([O-])([O-])OC[C@H]1O[C@](O)(CO)[C@@H](O)[C@@H]1O

The same reaction in each source database:
- ModelSEED: H+ [outside] + D-fructose-6-phosphate [outside] = H+ [inside] + D-fructose-6-phosphate [inside]

Names: D-Fructose 6-phosphate transport via proton symport

Source identifiers: ModelSEED rxn12537
MetaNetX MNXR137060
